DGCR6L (Homo sapiens): relations recorded in Comparative Toxicogenomics Database
Gene-to-gene relations here were derived automatically, often by joining two papers through a shared chemical. They need not mean that one gene acts on the other.

DGCR6L has its expression controlled by INS [PMID 28628672].
DGCR6L is affected by 3-isobutyl-1-methyl-7H-xanthine [PMID 28628672]; acrylamide [PMID 32763439]; aristolochic acid A [PMID 33212167]; bisphenol A [PMID 28628672]; cisplatin [PMID 27392435, 27594783]; copper(II) sulfate [PMID 19549813]; dexamethasone [PMID 28628672]; doxorubicin [PMID 29803840]; indometacin [PMID 28628672]; menadione [PMID 20044591]; sodium arsenite [PMID 34032870].